Compound: Nortriptyline
KEGG compound C07274

Properties:
- Formula: C19H21N
- Exact mass: 263.1674
- Mol weight: 263.38

Comment:
- Same as: D08288

Cross-references:
- CAS: 72-69-5
- PubChem: 9483
- ChEBI: 7640
- PDB-CCD: 21B[PDBj]
- J-GLOBAL: J5.253A
